Automatic matches of the figure's words to Homo sapiens gene names (unchecked): APP, LDLR, FBXL5

Caption: Schematic depiction of processes and pathways involved in iron homeostasis and regulation in the brain. Iron can enter the brain through the blood–brain barrier and the choroid plexus (1). Transport of iron across the blood–brain barrier is mediated by the TfR-DMT-1-Fpn pathway in a similar manner to cells in the periphery. Fe2+ released from the basolateral surface of brain capillary endothelial cells by Fpn is rapidly oxidized to Fe3+ by Cp, secreted into the interstitium through the astrocyte endfeet, and then captured by transferrin that is expressed by cells of the choroid plexus. Iron can also enter the brain through astrocytes (2). A significant amount of Fe3+ ions in the CNS circulate attached to low molecular mass molecules secreted by astrocytes such as ascorbate, citrate, or ATP. The CNS also contains a significantly greater amount of NTBI than the periphery. Neurons express high levels of TfRs and acquire the bulk of their iron from transferrin under physiological conditions. Astrocytes, on the other hand, express DMT-1 and internalize Fe2+ ions in the form of NTBI. Microglia internalize TBI via TfRs as expected, but also utilize the dicarboxylic acid receptor and probably also the lactoferrin receptor. Neurons and other glial cells also acquire NTBI from upregulated DMT-1 under inflammatory conditions (left part). Some factors might disrupt this iron balance resulting in iron deficiency (middle top) or iron overload (middle bottom). The IRP-IRE system regulates iron uptake and storage by modulating the expression of mRNAs coding for iron uptake, storage, and export proteins. When CNS iron levels are low (right top), IRP binds to the 3′ IREs of target mRNAs (e.g. TfR1 and DMT1) thus stabilizing the transcript in order to enable translation and the subsequent increase in iron uptake. Concomitant binding to the 5′ IREs of target mRNAs (ferritin, Fpn, ALAS2, HIF-2α, APP, and, possibly, a-synuclein) prevents binding of the 43S preinitiation complex, thus inhibiting translation and reducing iron storage and efflux. In the presence of excess iron in the CNS (right bottom), IRP1 incorporates ISCs in order to acquire aconitase activity, while IRP2 is degraded. IRPs thus lose their affinity for IREs, resulting in the degradation of mRNAs with 3′ IRE sequences that code for iron uptake proteins and in the translation of mRNAs with 5′ IREs that code for iron storage and efflux proteins. Figure adapted and get permission from references (; ). DMT-1, divalent metal transporter-1; Fpn, ferroportin; Cp, caeruloplasmin; CNS, central nervous system; NTBI, non-transferrin-bound iron; TfR, transferrin receptor; TBI, transferrin-bound iron; LDLR, low density lipoprotein receptor; DCDR, dicarboxylic acid receptor; LAF, lactoferrin; ALAS2, δ-aminolevulinate synthase 2; APP, amyloid precursor protein; HIF-2α, hypoxia-inducible factor-2α; ISC, iron–sulfur cluster; IREs, iron-responsive elements; IRP, iron regulatory protein.
Paper: Iron Metabolism and Brain Development in Premature Infants. Yafeng Wang, et al. Front Physiol. 2019;10:463. PMC6494966, F1
Pathway figure: Schematic depiction of processes and pathways involved in iron homeostasis and regulation in the brain
